Apoptosis
Danio rerio pathway, WikiPathways WP1351
This pathway was inferred from Homo sapiens pathway WP254 (r95107)] with a 88.0% conversion rate.
Classified as: regulatory pathway

Apoptosis is a distinct form of cell death that is functionally and morphologically different from necrosis. Nuclear chromatin condensation, cytoplasmic shrinking, dilated endoplasmic reticulum, and membrane blebbing characterize apoptosis in general. Mitochondria remain morphologically unchanged. In 1972 Kerr et al introduced the concept of apoptosis as a distinct form of "cell-death", and the mechanisms of various apoptotic pathways are still being revealed today.

Interactions (the order is not curated; it follows the arrows of the diagram):
1. faslg leads to fas
2. fas leads to casp8l1
3. casp8l1 leads to BID
4. casp8l1 leads to casp3b
5. casp8l1 leads to casp7
6. casp8l1 leads to casp2
7. BID leads to mitochondria
8. cflara inhibits (ripk1l, tradd, fadd)
9. (ripk1l, tradd, fadd) leads to CASP10
10. (ripk1l, tradd, fadd) leads to casp8l1
11. CASP10 leads to casp6 (casp6a) (dashed line)
12. tnfb leads to tnfrsf21:tnfrsf1b:si:ch211-112c15.8:tradd:tnfrsfa:tnfrsf1a complex
13. tnfrsf21:tnfrsf1b:si:ch211-112c15.8:tradd:tnfrsfa:tnfrsf1a complex leads to (ripk1l, tradd, fadd) (stimulated by (tnfrsf1a, cradd))
14. tnfrsf21:tnfrsf1b:si:ch211-112c15.8:tradd:tnfrsfa:tnfrsf1a complex leads to (traf3, traf1, unm_sa808)
15. tnfrsf21:tnfrsf1b:si:ch211-112c15.8:tradd:tnfrsfa:tnfrsf1a complex leads to ripk1l
16. (traf3, traf1, unm_sa808) leads to map3k1
17. map3k1 leads to map2k4a
18. map2k4a leads to mapk10
19. mapk10 leads to jun
20. ripk1l leads to (rela, nfkb1)
21. (rela, nfkb1) leads to Apoptosis
22. (rela, nfkb1) inhibits Apoptosis
23. tnfsf10 leads to tnfrsf21:tnfrsf1b:si:ch211-112c15.8:tradd:tnfrsfa:tnfrsf1a complex
24. si:ch211-165b19.5 (gzm3.2) leads to casp3b (stimulated by prf1.2)
25. zgc:171731 (casp23) leads to casp3b
26. scaf11 leads to zgc:171731 (casp23) (dashed line)
27. scaf11 leads to casp3b
28. igf1ra leads to pik3r1
29. pik3r1 leads to akt1
30. akt1 leads to bada
31. BAK1 inhibits (BCL2L2, bcl2a, bcl2l1, mcl1a)
32. (BCL2L2, bcl2a, bcl2l1, mcl1a) inhibits mitochondria
33. BCL2L11 leads to mitochondria
34. MIR29A inhibits pik3r1 (PMID 19079265)
35. birc2 -- (traf3, traf1, unm_sa808)
36. birc2 -- Casp
37. bnip3la leads to mitochondria
38. bada leads to mitochondria
39. HRK leads to mitochondria
40. (chuk, ikbkb, ikbkg) leads to (nfkb1, rela, nfkbib, nfkbie, nfkbiab)
41. (nfkb1, rela, nfkbib, nfkbie, nfkbiab) leads to Degradation (nfkbiab, nfkbib, nfkbie)
42. (nfkb1, rela, nfkbib, nfkbie, nfkbiab) leads to (rela, nfkb1)
43. Degradation (nfkbiab, nfkbib, nfkbie) -- p
44. diabloa [mitochondria] inhibits (birc5a, xiap)
45. (birc5a, xiap) inhibits casp7
46. (birc5a, xiap) inhibits casp9
47. casp9 leads to casp3b
48. casp9 leads to casp2
49. (MIR29B1, MIR29B2) inhibits mcl1a (PMID 17404574)
50. cycsa [mitochondria] leads to apaf1
51. apaf1 leads to casp9
52. hells inhibits Apoptosis
53. myca leads to BX511080.1 (LOC100534669)
54. myca leads to tp53
55. myca leads to cdkn2a/b
56. BX511080.1 (LOC100534669) leads to mitochondria
57. tp53 leads to BX511080.1 (LOC100534669)
58. tp53 leads to (PMAIP1, BBC3, boka)
59. (PMAIP1, BBC3, boka) leads to Mitochondrion [mitochondria]
60. cdkn2a/b inhibits mdm2
61. mdm2 inhibits tp53 (PMID 17914240)
62. dffa inhibits dffb
63. dffb leads to DNA Fragmentation

Also drawn, without a connecting line: p53 Related (tp73, tp63); (igf2a, igf1); Interferon regulatory factors (txndc15 (irf1b), irf2a, irf6, irf5, irf3, irf7, irf4b)

Genes and proteins (77): pmaip1, casp9, mdm2, traf3, irf1b, nfkb1, fas, birc2, diabloa, akt1, gzm3.2, tnfrsf21, bada, nfkbiab, casp23, ripk1l, irf2a, nfkbib, tnfb, irf6, casp3b, prf1.2, tnfrsf1a, igf1ra, rela, chuk, LOC100534669, apaf1, tnfrsf1b, casp10, si:ch211-112c15.8, mapk10, traf1, ikbkb, irf5, dffa, cycsa, bbc3, irf3, casp2, tp73, scaf11, casp7, myca, igf2a, cradd, ikbkg, boka, unm_sa808, cflara, pik3r1, tradd, birc5a, igf1, tnfrsfa, jun, bnip3la, dffb, bcl2a, irf7, bcl2l1, irf4b, nfkbie, tp53, map2k4a, cdkn2, casp8l1, xiap, faslg, tnfsf10, hells, fadd, mcl1a, casp6a, bcl2l11, map3k1, tp63

Diagram labels: Fas Ligand; IGF1R signaling pathway
Literature for components:
- tp53: PMID 10618704
References:
- Lakin ND et al. (1999) Regulation of p53 in response to DNA damage. Oncogene. PMID 10618704
- Park SY et al. (2009) miR-29 miRNAs activate p53 by targeting p85 alpha and CDC42. Nat Struct Mol Biol. PMID 19079265
- Mott JL et al. (2007) mir-29 regulates Mcl-1 protein expression and apoptosis. Oncogene. PMID 17404574
- Bose I et al. (2007) The p53-MDM2 network: from oscillations to apoptosis. J Biosci. PMID 17914240